Grip1 (MGI:MGI:1921303)
Organism: Mus musculus
Type: Gene Ontology causal activity model

Annotated activities:
- Grip1 acts causally upstream of or within intracellular protein localization [mutant phenotype: PMID 14730302]
- Grip1 has protein binding [physical interaction: PMID 19013515]
- Grip1 has protein binding; input Fras1 [physical interaction: PMID 14730302]
- Grip1 has protein binding; input Ppfia1 [physical interaction: PMID 19013515]
- Grip1 has protein binding; input Shisa9 [physical interaction: PMID 24498314]
- Grip1 has protein binding; input Ppfia4 [physical interaction: PMID 19013515]
Other statements:
- Grip1 (located in dendrite (part of hippocampal neuron)) [direct assay: PMID 22325201]
- Grip1 (located in membrane raft (part of brain)) [direct assay: PMID 10197531]
- PR:000035640 (located in recycling endosome (part of hippocampal neuron)) [mutant phenotype: PMID 22325201]